MNXR156371: Exchange of 3-Hydroxyoctadecanoyl Carnitine

Reaction: 3-hydroxyoctadecanoylcarnitine (MNXM150922) [side 1] = 3-hydroxyoctadecanoylcarnitine (MNXM150922) [side 2]
Mass and charge balanced. Transport between compartments.
Compounds:
- 3-hydroxyoctadecanoylcarnitine (MNXM150922; chebi:73077), C25H49NO5, charge 0, SMILES CCCCCCCCCCCCCCCC(O)CC(=O)OC(CC(=O)[O-])C[N+](C)(C)C

The same reaction in each source database:
- BiGG EX_3octdeccrn_e (Exchange of 3-Hydroxyoctadecanoyl Carnitine): 3-Hydroxyoctadecanoyl Carnitine [model boundary] = 3-Hydroxyoctadecanoyl Carnitine [extracellular]
- BiGG HOCTDECCRNe (Transport of 3-Hydroxyoctadecanoyl Carnitine into Extra Cellular Space): 3-Hydroxyoctadecanoyl Carnitine [extracellular] = 3-Hydroxyoctadecanoyl Carnitine [cytosol]
- VMH 3OCTDECCRNtr: 3-hydroxyoctadecanoyl carnitine [extracellular] => 3-hydroxyoctadecanoyl carnitine [cytosol]
- VMH HOCTDECCRNe: 3-hydroxyoctadecanoyl carnitine [cytosol] => 3-hydroxyoctadecanoyl carnitine [extracellular]
